MNXR114729: reaction in the MetaNetX namespace

Reaction: NDP-2,6-dideoxy-D-glycero-hex-2-enos-4-ulose (MNXM165005) = NDP-2-amino-4-oxo-2,6-dideoxy-D-galactose (MNXM165007)
Not balanced or not checked.

The same reaction in each source database:
- KEGG R11432: NDP-2,6-dideoxy-D-glycero-hex-2-enos-4-ulose <=> NDP-2-amino-4-oxo-2,6-dideoxy-D-galactose
